STP1 regulon
Saccharomyces cerevisiae S288c, YEASTRACT+

Systematic name: YDR463W
Product: Stp1p
Targets: 979 genes: 287 with DNA binding evidence, 755 with expression evidence, 63 with both
Sign: positive means that the factor raises the gene's expression

EMSA (direct evidence; Nielsen 2001, PMID 11212916). Strain S288c. Genes bound (1):
BAP2

Chip-on-chip (direct evidence; Harbison 2004, PMID 15343339). Strain S288c. Condition: YPD medium; mid-log phase. Genes bound (7):
YDL152W, YDR048C, CSN9, NVJ3, RSM28, GIS3, DIP5

Chip-on-chip (direct evidence; Workman 2006, PMID 16709784). Strain S288c. Genes bound (3):
BAP3, HEM12, CMI7

ChIP (direct evidence; Boban 2006, PMID 16735580). Strain S288c. Condition: amino acid induction. Genes bound (2):
AGP1, GNP1

ChIP (direct evidence; Boban 2007, PMID 17603098). Strain S288c. Condition: amino acid induction. Genes bound (2):
AGP1, GNP1

ChIP (direct evidence; Wielemans 2010, PMID 19906648). Strain S288c. Genes bound (1):
AGP2

ChIP (direct evidence; Tsang 2015, PMID 25825491). Strain S288c. Condition: Control. Genes bound (2):
OAC1, MAE1

ChIP (direct evidence; Palavecino 2015, PMID 26457198). Strain S288c. Condition: Leucine. Genes bound (2):
AGP1, BAP2

ChIP (direct evidence; Muñoz 2020, PMID 31625834). Strain KW018. Condition: minimal medium containing 0.17% Difco yeast nitrogen base (yeast nitrogen base without amino acids and ammonium sulfate) with 2% glucose as a carbon source and 10mM ammonium sulfate as a nitrogen source + 1.3mM leucine for 1h. Genes positively regulated (1):
BAP2

ChIP (direct evidence; Muñoz 2020, PMID 31625834). Strain KW018. Condition: minimal medium containing 0.17% Difco yeast nitrogen base (yeast nitrogen base without amino acids and ammonium sulfate) with 2% glucose as a carbon source and 10mM proline as a nitrogen source + 1.3mM leucine for 1h. Genes positively regulated (1):
BAP2

ChIP (direct evidence; Muñoz 2020, PMID 31625834). Strain DEBY01. Condition: Cells grown on minimal medium with 2% glucose and 10mM ammonium sulfate up to an OD600nm of 0.5-0.9 were harvested and transferred to fresh medium with 1.3 mM leucine for 1 hour. Genes bound (1):
BAP2

ChIP (direct evidence; Muñoz 2020, PMID 31625834). Strain DEBY01. Condition: Cells grown on minimal medium with 2% glucose and 10mM proline up to an OD600nm of 0.5-0.9 were harvested and transferred to fresh medium with 1.3 mM leucine for 1 hour. Genes bound (1):
BAP2

Chip-on-chip (direct evidence; Lee 2002, PMID 12399584). Strain S288c. Condition: YPD medium; mid-log phase. Genes bound (74):
MMS4, YBP1, AGP1, MAK32, CDC50, OCA4, HMRA2, MSH5, RPN5, LDB17, NUP84, PRP11, RAD57, RPC11, BAP3, HEM12, VMS1, CSN9, PLP1, PEX5, MZM1, RSM28, YDR509W, NPR2, GDA1,
GCN4, YEA4, WBP1, TMA20, RNR1, YER079W, UBP9, FAU1, SAP155, YFR054C, AIM14, SCY1, YGR039W, YGR054W, NOP7, PMT6, AZR1, AMA1, MTC6, SPO12, CFD1, RPA34, CAL4, GEF1, YKL169C,
GIS3, ORM2, URA4, TSL1, FDO1, GYL1, TAF7, ROY1, GPI15, MDH2, IRA2, YOL024W, DBP5, ASE1, DIM1, GAL4, GLD1, YBL112C, YBL111C, YBL109W, GAL7, SRS2, SNR37, SNR70

Chip-on-chip (direct evidence; Harbison 2004, PMID 15343339). Strain S288c. Condition: SC medium; mid-log phase. Genes bound (71):
POP7, PEX32, HIS7, AGP1, KCC4, LEU2, BUD3, YCR018C-A, MAK32, HMRA2, INH1, RCR2, YDR042C, BAP3, HEM12, OCA6, DOS2, SHU2, PET100, TVP23, YDR102C, STE5, PRP3, GNP1, SMT3,
GLY1, YEL045C, IES6, PRP22, ERG26, MUP1, ENV11, UPF3, CRM1, UPA1, LIN1, REC104, LYS1, YUR1, CAL4, KDX1, ECM9, SPO75, ORC3, ATG26, MMR1, VPS63, YPT6, YLR302C, YLR428C,
SEN1, STB4, TAF7, MTF1, PIK1, MSO1, CSS3, MDH2, TRM13, ARG1, YOL057W, BMS1, YPL216W, GRX5, SEA4, QDR3, EXO70, YDR098C-B, YDR098C-A, LYS20, YPL060C-A

ChIP-exo (direct evidence; Rossi 2021, PMID 33692541). Strain BY4741. Condition: YPD medium, 25.C. Genes bound (154):
PHO3, PHO5, TEF2, YCR025C, SIT4, GAL3, SNQ2, ENA1, BAP3, HEM12, RAD55, SED1, SND1, HSP78, GIC2, TRR1, PDR15, GNP1, SMT3, API2, SNA2, YEL067C, HPA3, SIT1, GLY1,
IES6, ANP1, UTR5, HYP2, GCN4, YEL008W, MIT1, ARB1, PHM8, SPO73, FCY2, SER3, GAT1, QCR6, PHO4, ZRT1, FZF1, HXK2, HSF1, BRP1, CAX4, KSS1, BUD9, MUP1, ERG25,
VPS62, BTN2, GTO1, CYS4, CHO2, TDH3, YGR210C, ZPR1, WSC4, ERG11, ERC1, YHK8, FSH1, TRM5, PCL5, ENO2, CSS1, RGI2, VHR1, OPT1, PEX2, TDH2, YJR146W, HMS2, BAT2,
MNN4, PTK1, LOT5, FAS1, YKL097C, CWP2, CWP1, YKR041W, UTH1, PTR2, TPO1, ISA1, SSA2, PDC1, GAL2, GIS3, CCW12, HOG1, CRR1, TOP3, THI7, YLR257W, PDR8, BOP2, RSO55,
BER1, DIF1, CAR2, MIN4, YAP1, ARG80, MCM1, AAC1, NAT4, MOT3, GID8, NDE1, PCL1, TRM13, SHR5, ZEO1, ADH1, MAM3, DIS3, TAT2, CIN5, YOR029W, LEU9, ATG40, PDR5,
ENV9, SRL1, YOR342C, PUT4, DIP5, CAR1, GLN1, YPR064W, ROX1, TEF1, LOA1, ASN1, CYC3, SSA1, EFB1, YAT1, PRE7, YBL029C-A, BAP2, TAT1, TEC1, YCR024C-B, LYS20, YDR524C-B, YGR035W-A,
YGR146C-A, YIR018C-A, YKL068W-A, YLR412C-A

Northern blot - wt vs TF mutant (indirect evidence; de Boer 2000, PMID 10648791). Strain S288c. Condition: 2mM leucine. Genes positively regulated (1):
BAP3

lacZ - wt vs TF mutant (indirect evidence; de Boer 2000, PMID 10648791). Strain S288c. Condition: 2mM leucine. Genes positively regulated (1):
BAP2

Western blot - wt vs TF mutant (indirect evidence; Abdel-Sater 2004, PMID 15126393). Strain S288c. Condition: induction by phenylalanine in cells grown in proline minimal medium; Δgap1 background. Genes positively regulated (1):
AGP1

Microarray analysis - wt vs TF mutant (indirect evidence; Jorgensen 2004, PMID 15466158). Strain M4054. Condition: SD liquid medium + uracil, 30.C, pH=4.6. The cultures were grown from OD600 = 0.01 to OD600 = 2. Genes negatively regulated (12):
LYS14, RTA1, HXT5, INO1, ROQ1, THI73, PHO84, MLS1, BIO5, MRX18, AAC3, YNCE0004C

Microarray analysis - wt vs TF mutant (indirect evidence; Chen 2005, PMID 15692048). Strain M4054. Condition: SD liquid medium + uracil, 30.C, pH=4.6. The cultures were grown from OD600 = 0.01 to OD600 = 2. Genes negatively regulated (6):
YGR039W, SPL2, CIS1, YET2, SPG4, YNCB0005C

Microarray analysis - wt vs TF mutant (indirect evidence; Aguilera 2005, PMID 15773992). Strain M4054. Condition: SD liquid medium + uracil, 30.C, pH=4.6. The cultures were grown from OD600 = 0.01 to OD600 = 2. Genes negatively regulated (18):
ARO10, ULI1, AMS1, GSC2, NQM1, ARO9, DAL4, BNA2, NRS1, TIS11, PUT1, ATG17, SML1, RCH1, DIA1, BIO3, THI20, RRT1

Microarray analysis - wt vs TF mutant (indirect evidence; Doniger 2005, PMID 15837806). Strain M4054. Condition: SD liquid medium + uracil, 30.C, pH=4.6. The cultures were grown from OD600 = 0.01 to OD600 = 2. Genes negatively regulated (1):
THI11

Microarray analysis - wt vs TF mutant (indirect evidence; Nosaka 2005, PMID 16194233). Strain M4054. Condition: SD liquid medium + uracil, 30.C, pH=4.6. The cultures were grown from OD600 = 0.01 to OD600 = 2. Genes negatively regulated (6):
YJR079W, YLR031W, ICT1, YPS3, YGP1, HSP26

lacZ - wt vs TF mutant (indirect evidence; Wielemans 2010, PMID 19906648). Strain S288c. Condition: 200mM (intermediate) Phenylalanine. Genes positively regulated (1):
AGP1

lacZ - wt vs TF mutant (indirect evidence; Wielemans 2010, PMID 19906648). Strain S288c. Condition: 5mM (high) Phenylalanine. Genes positively regulated (1):
BAP2

Microarray analysis - wt vs TF mutant (indirect evidence; Reimand 2010, PMID 20385592). Strain S288c. Condition: YPD medium; mid-log phase. Genes positively regulated (2):
YML101C-A, YML094C-A

lacZ - wt vs TF mutant (indirect evidence; Cardillo 2010, PMID 20581295). Strain S288c. Condition: extracellular leucine and GABA. Genes positively regulated (1):
UGA4

RT-PCR - wt vs TF mutant (indirect evidence; Cahyani 2015, PMID 25421713). Strain S288c. Condition: exponential. Genes negatively regulated (1):
RPA135

RT-PCR - wt vs TF mutant (indirect evidence; Tanaka 2015, PMID 26546823). Strain S288c. Condition: YPD + tryptophan (1mg/mL). Genes positively regulated (4):
BAP3, ALP1, TAT2, TAT1

RT-PCR - wt vs TF mutant (indirect evidence; Tanaka 2015, PMID 26546823). Strain S288c. Condition: YPD + tryptophan (1mg/mL) in a DELTAstp2 background. Genes positively regulated (2):
GNP1, MUP1

RT-PCR - wt vs TF mutant (indirect evidence; Godinho 2017, PMID 28409382). Strain BY4741. Condition: Cells grown on MM4 medium at pH 4.0 supplemented with benzoic acid (0.9 mM). Genes positively regulated (1):
TPO1

lacZ - wt vs TF mutant (indirect evidence; Muñoz 2020, PMID 31625834). Strain KW018. Condition: minimal medium containing 0.17% Difco yeast nitrogen base (yeast nitrogen base without amino acids and ammonium sulfate) with 2% glucose as a carbon source and 10mM ammonium sulfate as a nitrogen source. Genes positively regulated (1):
BAP2

lacZ - wt vs TF mutant (indirect evidence; Muñoz 2020, PMID 31625834). Strain KW018. Condition: minimal medium containing 0.17% Difco yeast nitrogen base (yeast nitrogen base without amino acids and ammonium sulfate) with 2% glucose as a carbon source and 10mM ammonium sulfate as a nitrogen source + 1.3mM leucine for 1h. Genes positively regulated (1):
BAP2

lacZ - wt vs TF mutant (indirect evidence; Muñoz 2020, PMID 31625834). Strain KW018. Condition: minimal medium containing 0.17% Difco yeast nitrogen base (yeast nitrogen base without amino acids and ammonium sulfate) with 2% glucose as a carbon source and 10mM proline as a nitrogen source. Genes positively regulated (1):
BAP2

lacZ - wt vs TF mutant (indirect evidence; Muñoz 2020, PMID 31625834). Strain KW018. Condition: minimal medium containing 0.17% Difco yeast nitrogen base (yeast nitrogen base without amino acids and ammonium sulfate) with 2% glucose as a carbon source and 10mM proline as a nitrogen source + 1.3mM leucine for 1h. Genes positively regulated (1):
BAP2

lacZ - wt vs TF mutant (indirect evidence; Muñoz 2020, PMID 31625834). Strain KW018. Condition: Cells grown on minimal medium with 2% glucose and 10mM ammonium sulfate up to an OD600nm of 0.5-0.9 were harvested and transferred to fresh medium with 1.3 mM leucine for 1 hour. Genes positively regulated (1):
BAP2

lacZ - wt vs TF mutant (indirect evidence; Muñoz 2020, PMID 31625834). Strain KW018. Condition: Cells grown on minimal medium with 2% glucose and 10mM ammonium sulfate up to an OD600nm of 0.5-0.9 were harvested and transferred to fresh medium with the same composition for 1 hour. Genes positively regulated (1):
BAP2

lacZ - wt vs TF mutant (indirect evidence; Muñoz 2020, PMID 31625834). Strain KW018. Condition: Cells grown on minimal medium with 2% glucose and 10mM proline up to an OD600nm of 0.5-0.9 were harvested and transferred to fresh medium with 1.3 mM leucine for 1 hour. Genes positively regulated (1):
BAP2

lacZ - wt vs TF mutant (indirect evidence; Muñoz 2020, PMID 31625834). Strain KW018. Condition: Cells grown on minimal medium with 2% glucose and 10mM proline up to an OD600nm of 0.5-0.9 were harvested and transferred to fresh medium with the same composition for 1 hour. Genes positively regulated (1):
BAP2

LacZ - WT vs. TF double mutant (indirect evidence; Muñoz 2020, PMID 31625834). Strain KW022. Condition: Cells grown on minimal medium with 2% glucose and 10mM ammonium sulfate up to an OD600nm of 0.5-0.9 were harvested and transferred to fresh medium with 1.3 mM leucine for 1 hour. Genes positively regulated (1):
BAP2

LacZ - WT vs. TF double mutant (indirect evidence; Muñoz 2020, PMID 31625834). Strain KW022. Condition: Cells grown on minimal medium with 2% glucose and 10mM ammonium sulfate up to an OD600nm of 0.5-0.9 were harvested and transferred to fresh medium with the same composition for 1 hour. Genes positively regulated (1):
BAP2

LacZ - WT vs. TF double mutant (indirect evidence; Muñoz 2020, PMID 31625834). Strain KW022. Condition: Cells grown on minimal medium with 2% glucose and 10mM proline up to an OD600nm of 0.5-0.9 were harvested and transferred to fresh medium with 1.3 mM leucine for 1 hour. Genes positively regulated (1):
BAP2

LacZ - WT vs. TF double mutant (indirect evidence; Muñoz 2020, PMID 31625834). Strain KW022. Condition: Cells grown on minimal medium with 2% glucose and 10mM proline up to an OD600nm of 0.5-0.9 were harvested and transferred to fresh medium with the same composition for 1 hour. Genes positively regulated (1):
BAP2

GFP - wt vs TF point mutant (indirect evidence; PMID 36326816). Strain BY4741. Condition: SC medium. Genes positively regulated (7):
RPL9A, TDH3, YHB1, ENO2, FAS2, SSA1, TDH1

GFP - wt vs TF point mutant (indirect evidence; PMID 36326816). Strain BY4741. Condition: SC medium. Genes negatively regulated (4):
RNR2, TDH2, FAS1, HTB2

Beta-gal - wt vs TF double mutant (indirect evidence; PMID 36982620). Strain 23344c. Condition: YPD medium + 0.4 M NaCl (salt stress) (double Stp1Stp2 KO). Genes positively regulated (1):
ENA1

Beta-gal - wt vs TF double mutant (indirect evidence; PMID 36982620). Strain 23344c. Condition: YPD medium + pH 8.0 (alkaline stress) (double Stp1Stp2 KO). Genes positively regulated (2):
ENA1, SIT1

Beta-gal - wt vs TF double mutant (indirect evidence; PMID 36982620). Strain 23344c. Condition: YPD medium + pH 5.5 (control) (double Stp1Stp2 KO). Genes positively regulated (1):
SIT1

Beta-gal - wt vs TF mutant (indirect evidence; PMID 40816512). Strain BY4743. Condition: YPD medium. Genes negatively regulated (1):
CMK2

Beta-gal - wt vs TF mutant (indirect evidence; PMID 40816512). Strain BY4743. Condition: YPD medium + 0.2M CaCl2 (calcium stress). Genes positively regulated (1):
CMK2

lacZ - wt vs TF mutant (indirect evidence; Jorgensen 1997, PMID 9065387). Strain S288c. Condition: SC medium; mid-log phase. Genes negatively regulated (1):
GCN4

lacZ - wt vs TF mutant (indirect evidence; Jorgensen 1997, PMID 9065387). Strain S288c. Condition: Minimal medium; mid-log phase. Genes positively regulated (1):
BAP2

Northern blot - wt vs TF mutant (indirect evidence; De Boer 1998, PMID 9822825). Strain S288c. Condition: Minimal medium; mid-log phase. Genes positively regulated (1):
BAP3

Microarray analysis - wt vs TF mutant (indirect evidence; Eckert-Boulet 2004, PMID 15197729). Strain M4054. Condition: SD liquid medium + uracil, 30.C, pH=4.6 after 2mM L-citrulline exposure during 30 minutes. The cultures were grown from OD600 = 0.01 to OD600 = 2. Genes positively regulated (52):
ALG1, AGP1, FIG2, ATO3, GNP1, LOC1, MET10, RRT5, COS12, AGA2, MUP1, NOP7, YGR160W, YHL050C, AIR1, YIR042C, YIR043C, ASG7, PIR5, FAR1, YJR146W, COS5, SFK1, DBP7, NFG1,
INA1, YLR464W, YRF1-4, YRF1-5, SPT5, MIH1, NDE1, DBP2, AQR1, AGA1, HPF1, PPM2, YAP7, VTS1, YBR032W, TLC1, SNR13, SNR31, SNR44, SNR54, SNR56, SNR63, YNCP0022W, YNCP0007C, YNCC0010C,
YNCD0009W, YNCE0014W

Microarray analysis - wt vs TF mutant (indirect evidence; Eckert-Boulet 2004, PMID 15197729). Strain M4054. Condition: SD liquid medium + uracil, 30.C, pH=4.6. The cultures were grown from OD600 = 0.01 to OD600 = 2. Genes negatively regulated (131):
YBR137W, ARA1, DER1, THI2, PHO89, MAL33, YCL042W, FRM2, PET18, GYP7, FMP45, GDH2, UGA4, YDL199C, YDL124W, PRM7, YDL038C, NRG1, FMP16, HSP42, CPP2, AMD2, IPK1, MOR1, EUG1,
IRC4, PRB1, PHM8, FCY21, YER121W, SPI1, TMT1, PUG1, CUP2, GPG1, STF2, CLD1, ECL1, RTS3, AIM17, RTC3, NDT80, YHR138C, YHR140W, XBP1, SGA1, DAL1, DAL3, YPS6, YJL213W,
FMP33, YJL152W, MHO1, HOC1, BAT2, YJR149W, DAL5, YJR154W, AAD10, YKL177W, MCD4, KDX1, NNR2, LHS1, YKL031W, DAL80, PLN1, FMP46, KTR2, JLP1, YLL032C, OSW2, GID11, NCW2, HMX1,
THI7, SYM1, YLR252W, BOP2, TMA10, PUN1, YLR415C, ERO1, YMR007W, YMR085W, PAI3, ADD37, SPG5, GAD1, YNL194C, YIP3, PBI2, CIT1, SOL1, BIO4, SIL1, CMK2, RSB1, CRC1, RCN2,
HES1, TPO4, MPD1, YOR289W, SPS4, FIT2, PRM4, EEB1, YPL088W, LEE1, SRL4, VTC3, YPR064W, GPH1, GDH3, DFP2, PHO11, ATG8, MOH1, RCR1, FMP23, YBR053C, JEM1, IKS1, TDH1,
UBX6, SDH9, IRC18, SDC25, YNCK0003W, YNCP0016W

Microarray analysis - wt vs TF mutant (indirect evidence; Eckert-Boulet 2004, PMID 15197729). Strain M4054. Condition: SD liquid medium + uracil, 30.C, pH=4.6 after 2mM L-citrulline exposure during 30 minutes. The cultures were grown from OD600 = 0.01 to OD600 = 2. Genes negatively regulated (170):
THI2, PHO89, YCL042W, GLK1, PET18, RDS1, FMP45, GDH2, YDL124W, PRM7, LYS14, ENA5, YDR042C, NRG1, FMP16, HSP42, MSC2, CPP2, ARO10, IRC4, HPA3, PRB1, FAA2, EDC2, FCY21,
YER121W, SPI1, PUG1, ULI1, CUP2, AMS1, GPG1, STF2, GSC2, YGR039W, NQM1, VHT1, PDC6, CLD1, ECL1, RTS3, RTA1, SOL4, GND2, AIM17, RTC3, HXT5, NDT80, SPL2, ARO9,
YHR138C, YHR140W, CRG1, XBP1, SGA1, MET28, DAL1, DAL4, DAL3, YPS6, PAU1, FMP33, INO1, YJL152W, ROQ1, MHO1, BNA2, YJR079W, BAT2, YJR149W, DAL5, YJR154W, AAD10, THI11, YKL177W,
MCD4, YKL162C, KDX1, SRX1, YKL031W, DAL80, PLN1, FMP46, KTR2, JLP1, THI73, YLR031W, NRS1, OSW2, ICT1, YPS3, TIS11, PUT1, GID11, NCW2, HMX1, EST1, THI7, TMA10, CIS1,
ART10, PUN1, ATG17, YLR428C, CAR2, PHO84, SML1, CYB2, PLB1, RCH1, YET2, SRT1, SPG4, PAI3, ADD37, YMR194C-A, GAD1, DIA1, YNL194C, YGP1, YNL140C, MLS1, YIP3, ARK1, PBI2,
CIT1, ATO2, BIO5, BIO4, BIO3, THI20, LDS2, SIL1, CMK2, IRC10, RSB1, CRC1, ATG40, GSP2, THI72, RCN2, TPO4, MPD1, YOR289W, FIT2, PRM4, EEB1, VTC3, CIT3, YPR077C,
GDH3, DFP2, PHO11, ATG8, MOH1, RRT1, GIP1, FMP23, YBR053C, MRX18, HSP26, AAC3, IKS1, TDH1, SDH9, IRC18, SNR6, YNCB0005C, YNCE0004C, YNCK0003W

Microarray analysis - wt vs TF mutant (indirect evidence; Eckert-Boulet 2004, PMID 15197729). Strain M4054. Condition: SD liquid medium + uracil, 30.C, pH=4.6. The cultures were grown from OD600 = 0.01 to OD600 = 2. Genes positively regulated (46):
AGP1, YDL241W, HO, HEM3, ATO3, MET10, RRT5, COS12, MUP1, CLB6, PPT1, YGR160W, TOS2, ERC1, SSF1, SFB3, YAP1801, MPC2, NVJ1, UTP9, RPL16A, YIR042C, YIR043C, HMS2, NAM2,
INA1, YLR464W, YRF1-4, RPM2, NDE1, YRF1-6, DBP2, AGA1, HPF1, PPM2, PAP2, YOR343C, YBR032W, PRY3, TLC1, SNR13, SNR44, SNR54, SNR56, SNR63, SNR69

Microarray analysis - WT vs TF Deletion (indirect evidence; Reimand 2010, PMID 20385592). Strain BY4741; S288C; R1158. Condition: Standard YPD conditions Dataset ewxtracted from The Longhorn Array Database (LAD). Transcription factor gene deletion. Genes positively regulated (357):
YBR089W, YBR099C, FES1, TPS1, OPY1, CCZ1, CKS1, CDC28, GDT1, AME1, OM14, GPX2, YPT10, TSC10, YBR287W, COS2, GLK1, GRX1, RVS161, HSP30, YCR023C, YDL241W, YDL196W, VCX1, YFH1,
YET3, BDF2, YDL023C, GPD1, YDL012C, PSF1, GCV1, HEM13, HEM12, IPT1, PPH3, SED1, GRX3, TMS1, ALT2, YDR112W, KIN1, SWI5, SSY1, HSP42, HMO1, UME6, YDR209C, YDR222W, HTB1,
HTA1, MRX10, DPP1, MGP12, SUR2, GIC2, YFT2, DFM1, STP1, PRB1, GLY1, UTR4, TIR1, SMB1, EDC2, VHR2, ALD5, SCS2, MYG1, COG3, COS4, EMP47, SEC53, RPL29, QCR6,
VRG4, CUP2, MMS2, LCL3, MPC1, OCH1, PNC1, LEU1, STF2, MCY1, VMA7, TIM21, ORM1, SCM4, PIL1, CLB1, LSB1, YGR137W, TPO2, CYS4, CHO2, RTS3, SKI6, YGR219W, YHB1,
MIC26, CWC22, COS6, OSH7, ERG11, ERC1, PUT2, COX6, CUP1-1, CUP1-2, PAN5, PCL5, YHS7, YCK1, CRP1, RPN10, BAT1, YHR217C, AYR1, SIM1, QDR2, RPI1, RHO3, GVP36, BCY1,
EMC5, TIR3, YIR043C, YIR044C, PAU1, OPT1, ELO1, ERG20, CIS3, RNR2, YJR015W, IME1, YRA2, ADD66, RPS27A, MCR1, DBR1, YKL147C, MRP8, SDH3, MYO3, OAC1, VPH2, CWP2, ANR2,
MMO1, PHD1, YKL036C, UGP1, ATP7, YKR012C, PRY2, MLP1, YLL037W, POM33, BPT1, RTT109, COX12, YLR041W, MLO50, SIC1, ARP6, GIS3, ICT1, SRN2, YPS1, RPS31, TOS4, NCW2, PBA1,
CPR6, BNA5, MAP1, RCK2, YLR257W, COQ11, YLR294C, ORM2, BUD8, IMD3, LSM3, COS3, VPS9, GIM5, RPL6A, SML1, IMD4, NDC1, YOX1, VRL1, UBC7, EIS1, MCM1, BUB2, MOT3,
ABF2, LAF1, HFD1, MED11, GID8, GAT2, FDO1, NDE1, EAR1, DDR48, CTL1, ADD37, RPL36A, ROT1, MGL2, GAS3, ORA1, GAD1, COX7, YMR262W, CUE1, SCS7, PRM15, ATR2, MRPL33,
HER2, YMR294W-A, GSR1, LIP1, YMR304C-A, SCW10, GAS1, PRE5, DIA1, YMR316C-A, YMR320W, YMR321C, COS1, KRE1, RFA2, TOS6, MID1, PCL1, YNL266W, PDR17, PPN2, IGO1, INN1, YNL146W, MIC27,
RPS7B, RHO2, YNL089C, YNL058C, YNL057W, COX5A, HHT2, HHF2, SIS1, CSE2, RCF2, CPR8, ARC35, YNR042W, AGA1, TRM112, DCP1, MDY2, WSC3, ATP19, DSC2, OPI10, CMK2, YOL014W, RPB11,
TIR4, TIR2, AKR2, WHI2, IRC23, RSB1, CYT1, MSA1, CDC21, PIN2, ORT1, VPS17, MTR10, MCA1, BFR1, RCN2, ISU2, SRL1, YOR248W, TPO4, HEM4, MBF1, FAA1, YOR331C, VMA4,
SCP1, GDH1, YOR385W, SAM4, RPL36B, RBD2, YPL245W, SSO1, OXR1, SVS1, PET20, TGS1, PRM4, TAF14, HHO1, SPC29, VPS30, EEB1, SSU1, GLR1, RPS6A, YPL068C, VPS28, SUR1, DIG1,
SWI1, LSP1, YOP1, YMC1, CLB5, RPS23B, KRE6, BET2, AQY1, GDH3, RFA1, ADE1, UIP3, MST28, YAR075W, BNA4, RPL32, SHP1, LSM2, HTA2, HTB2, RCR1, HHF1, HHT1, MRX18,
BAP2, TAT1, YBR071W, UBC4, RFC5, CSH1, LYS20

Microarray analysis - WT vs TF Deletion (indirect evidence; Reimand 2010, PMID 20385592). Strain BY4741; S288C; R1158. Condition: Standard YPD conditions Dataset ewxtracted from The Longhorn Array Database (LAD). Transcription factor gene deletion. Genes negatively regulated (144):
PHO5, VID24, FTH1, PHO89, MAL33, CHA1, HIS4, YDL162C, AKR1, CCC2, PHM6, YDR344C, HXT3, PHO8, CWC21, SAM2, EMI2, CAB1, FIT1, SIT1, MIG3, MXR1, HOM3, HMF1, MET6,
ZNF1, RPO41, YFL015C, AIP5, MET10, YFR035C, CNN1, ZRT1, STR3, PYC1, YGL039W, MUP1, CAF130, YGR151C, ARN2, ARN1, VMR1, ARG4, YHR112C, CIA2, SPL2, PHO12, HIS5, POR2, SER33,
MMF1, MET28, YAP5, LYS1, YIR042C, GSH1, MET3, JHD2, MET5, BAT2, DAN1, PTK1, DID4, MET14, DBP7, MET1, MMP1, FRE8, ALT1, SUL2, DCN1, ZRT2, TIS11, HMX1, DIC1,
GRX8, SKI2, YLR416C, FMP27, YLR464W, YML122C, ATR1, TAF8, ZDS2, PML39, YML082W, SPC2, LFT1, YML018C, YAP1, SPO20, MSS1, ARG80, ARG7, YMR085W, FOL3, ICY1, JNM1, MET2, YNL276C,
ZWF1, NAR1, TOP2, BIO5, YNR066C, YNR071C, ENB1, MCH4, YOL118C, RRI2, SDD3, ATG34, MET22, ARG1, TOA1, YOR302W, CPA1, MCH5, COT1, FRE3, FIT2, FIT3, DIP5, YPL264C, ATG41,
GYP5, MMT2, GDE1, YPL088W, OAZ1, ISM1, ECM23, VTC3, CTF19, IRC15, IRC16, HOB2, PHO11, FUI1, YBR012C, NET1, ARG2, SDC25, YFL013W-A
